A schematic depiction of the nitric oxide-induced cGMP signaling pathway in developmental, abiotic and biotic stress processes
In Search of Enzymes with a Role in 3′, 5′-Cyclic Guanosine Monophosphate Metabolism in Plants. Inonge Gross, et al. Front Plant Sci. 2016;7:576. PMC4858519, F1

A schematic depiction of the nitric oxide-induced cGMP signaling pathway in developmental, abiotic and biotic stress processes. During water stress, an increase in the hormone abscisic acid (ABA) activates the synthesis of nitric oxide (NO). Subsequently, NO stimulates the NO-dependent guanylate cyclase to produce cGMP (; ). Concurrently, ABA also activates the production of H2O2 which reacts with NO to produces reactive nitrogen species (RNS; ). A reaction between the RNS and cGMP produce 8-Nitro-cGMP which in turn activates the accumulation of cytoplasmic calcium, [Ca2+]cyt and the SLOW ANION CHANNEL 1 (SLAC1) which results in stomatal closure. Similarly, during a pathogenic attack, plants close their stomata; however, the NO-cGMP pathway is initiated by the hormone salicylic acid (SA; ). Furthermore, during a pathogenic attack, NO-cGMP signaling cascade activates the transcription of the pathogenic marker, PAL in an SA-independent manner (). Furthermore, NO-cGMP signaling pathway is important during pollen tubule development. NO-cGMP signaling pathway is also involved in adventitious root formation stimulated by exogenous and endogenous chemicals, for example, N-Acyl-homoserine-lactones (AHLs) produced by gram negative rizobacteria. AHLs promote polar auxin transport which activates the NO-cGMP dependent signaling cascade leading to the development of adventitious root formation (; ; ). Similarly, gravitropism bending requires the auxin induced NO-cGMP signaling pathway ().
